Heparan-GlcN-6-N-bisulfate (cpd27232) in ModelSEED biochemistry

formula C62H87NO73R3S6, charge -7; SMILES *[NH2+][C@@H](CO[C@@H]1OC[C@@H](O[C@@H]2O[C@H](CO)[C@H](O)[C@H](O[C@@H]3O[C@H](CO)[C@H](O)[C@H](O[C@@H]4O[C@H](C(=O)[O-])[C@@H](O[C@H]5O[C@H](COS(=O)(=O)[O-])[C@@H](O[C@H]6O[C@@H](C(=O)O)[C@@H](O[C@H]7O[C@H](COS(=O)(=O)[O-])[C@@H](O[C@H]8O[C@H](C(=O)O)[C@@H](O[C@H]9O[C@H](COS(=O)(=O)[O-])[C@@H](O[C@H]%10O[C@@H](C(=O)[O-])[C@@H](O*)[C@H](O)[C@H]%10O)[C@H](O)[C@H]9OS(=O)(=O)[O-])[C@H](O)[C@H]8O)[C@H](O)[C@H]7OS(=O)(=O)[O-])[C@H](O)[C@H]6O)[C@H](O)[C@H]5OS(=O)(=O)[O-])[C@H](O)[C@H]4O)[C@H]3O)[C@H]2O)[C@H](O)[C@H]1O)C(*)=O

Synonyms: a [heparan sulfate] containing 2-N,6-O-disulfo-alpha-D-glucosamine; a [heparan sulfate] containing alpha-D-N-sulfoglucosamine 6-O-sulfate; a heparin containing 6-O-sulfate,N-sulfate glucosamine

MetaCyc Heparan-GlcN-6-N-bisulfate

Formed in:
- 3-phosphoadenylylsulfate + Heparan-sulfate-D-GlcNS <=> Adenosine 3-5-bisphosphate + H+ + Heparan-GlcN-6-N-bisulfate (rxn21949, EC 2.8.2.-)
Consumed in:
- 3-phosphoadenylylsulfate + Heparan-GlcN-6-N-bisulfate <=> Adenosine 3-5-bisphosphate + Heparan-Glc-N-3-6-trisulfate (rxn21951, EC 2.8.2.-)